Category: Immature dendritic cells
Organism: Homo sapiens
Source: UniProt tissue, tissue

Members (6):
AQP3, ARL14, DCANP1, MARCHF8, SUCNR1, ZFP36